Automatic matches of the figure's words to Homo sapiens gene names (unchecked): IKBKG, NFKB1, CHUK, IKBKB

Caption: Phytochemicals inhibit the NF-κB pathway. Chemopreventive compounds are able to suppress NF-κB activity by inhibiting its nuclear translocation. NF-κB is normally associated with its inhibitor IκB. The activation of IKK leads to IκB phosphorylation and subsequent degradation by the proteasome. Thus, NF-κB is released and translocates to the nucleus, where it is able to bind consensus sequences that lead to the transcription of pro-survival, inflammatory, and angiogenic molecules. Widely used phytochemicals are able to interfere with NF-κB activation, mostly by targeting IKK activity and decreasing the phosphorylation of IκB.
Paper: Biomarkers of cancer angioprevention for clinical studies. Adriana Albini, et al. Ecancermedicalscience. 2015;9:600. PMC4664506, F1
Pathway figure: Phytochemicals inhibit the NFKB pathway
